Pathway figure: Increased 20-HETE Signaling Suppresses Capillary Neurovascular Coupling After Ischemic Stroke in Regions Beyond the Infarct
Paper: Increased 20-HETE Signaling Suppresses Capillary Neurovascular Coupling After Ischemic Stroke in Regions Beyond the Infarct. Zhenzhou Li, et al. Front Cell Neurosci. 2021;15:762843. PMC8606525, F6

Caption: Schematic summary of findings. In healthy cortical tissue (left), neuronal activity stimulates AA synthesis and downstream metabolism to PGE2 in astrocytes. PGE2 acts on EP4 receptors on pericytes to relax them and induce capillary dilation, thus allowing an activity-coupled increase in CBF to occur. 20-HETE synthesis is inhibited by NO, likely synthesized in an activity-dependent manner from neurons (26), which suppresses pericyte contraction. After stroke (right), AA in astrocytes continues to be metabolized to PGE2, which acts on EP4 receptors to relax pericytes, but the reduction in NO generation disinhibits a parallel AA metabolism pathway via CYP450 ω-hydroxylases to produce 20-HETE, which causes pericyte contraction. The cell type(s) in which CYP450 ω-hydroxylases are active remain unknown but may include both astrocytes and pericytes. The opposing effects of EP4-dependent relaxation and 20-HETE-induced contraction of pericytes result in no net change in capillary diameter and therefore no increase in CBF. Over time, this reduced neurovascular coupling could chronically impair resting CBF and contribute to cognitive decline.
